C1orf43
Organism: Homo sapiens
Identifier: Q9BWL3
Protein name: Lipid transport auxiliary protein 1

Regulation collected from pathway and interaction resources:
1. AR (Androgen receptor) regulates transcription of C1orf43 [HTRIdb; PMID 20610535]

Intercellular roles and location: intracellular, transmembrane, transmembrane predicted